One subsystem of iCBG21FR (BioModels MODEL2102050001), a genome-scale metabolic model of Corynebacterium glutamicum ATCC 13032: 50 reactions and 22 genes.

1. Butanesulfonate transport via ABC system
   Butanesulfonate [extracellular space] + ATP [cytosol] + H2O [cytosol] -> Butanesulfonate [cytosol] + Phosphate [cytosol] + H+ [cytosol] + ADP [cytosol]
   Genes: lcl_NC_006958_1_prot_WP_011014211_1_1185 and lcl_NC_006958_1_prot_WP_011015133_1_2331

2. FMN dependent monooxygenase  butanesulfonate
   Butanesulfonate + Flavin mononucleotide reduced + O2 -> Butanal + H2O + H+ + FMN + Sulfite  (cytosol)
   Genes: lcl_NC_006958_1_prot_WP_011014210_1_1184

3. Cysteine synthase  Thiosulfate, EC 4.2.99.8, 2.5.1.47, 2.5.1.49
   Thiosulfate + Reduced thioredoxin + O-Acetyl-L-serine <-> Oxidized thioredoxin + L-Cysteine + Acetate + H+ + Sulfite  (cytosol)
   Genes: lcl_NC_006958_1_prot_WP_011265967_1_2441

4. O-succinylhomoserine lyase (L-cysteine), EC 2.5.1.48
   O-Succinyl-L-homoserine + L-Cysteine -> L-Cystathionine + H+ + Succinate  (cytosol)
   Genes: lcl_NC_006958_1_prot_WP_011015127_1_2323 or lcl_NC_006958_1_prot_WP_011015376_1_2659

5. Cystathionine g lyase, EC 4.4.1.1
   L-Cystathionine + H2O -> Ammonium + L-Cysteine + 2-Oxobutanoate  (cytosol)
   Genes: lcl_NC_006958_1_prot_WP_011015376_1_2659

6. Tryptophanase  L cysteine, EC 4.4.1.28, 4.4.1.1, 4.4.1.8
   H2O + L-Cysteine -> Pyruvate + Ammonium + Hydrogen sulfide  (cytosol)
   Genes: lcl_NC_006958_1_prot_WP_011015376_1_2659

7. Cysteine synthase, EC 2.5.1.47, 2.5.1.65
   Hydrogen sulfide + O-Acetyl-L-serine -> L-Cysteine + Acetate + H+  (cytosol)
   Genes: lcl_NC_006958_1_prot_WP_011265967_1_2441

8. Cysteine synthase, EC 2.5.1.47, 2.5.1.65
   Hydrogen sulfide + O-Acetyl-L-serine -> L-Cysteine + Acetate + H+  (cytosol)
   Genes: lcl_NC_006958_1_prot_WP_011265967_1_2441

9. O-succinylhomoserine lyase (H2S), EC 2.5.1.48, 2.5.1.-
   Hydrogen sulfide + O-Succinyl-L-homoserine -> H+ + L-Homocysteine + Succinate  (cytosol)
   Genes: lcl_NC_006958_1_prot_WP_011015376_1_2659

10. Butanesulfonate transport via ABC system (periplasm)
   ATP [cytosol] + Butanesulfonate [periplasm] + H2O [cytosol] -> Butanesulfonate [cytosol] + H+ [cytosol] + ADP [cytosol] + Phosphate [cytosol]
   Genes: lcl_NC_006958_1_prot_WP_011014213_1_1187 or (lcl_NC_006958_1_prot_WP_011014211_1_1185 and lcl_NC_006958_1_prot_WP_011014212_1_1186) or (lcl_NC_006958_1_prot_WP_011014211_1_1185 and lcl_NC_006958_1_prot_WP_011014213_1_1187) or (lcl_NC_006958_1_prot_WP_011014212_1_1186 and lcl_NC_006958_1_prot_WP_011014213_1_1187) or (lcl_NC_006958_1_prot_WP_011014211_1_1185 and lcl_NC_006958_1_prot_WP_011014212_1_1186 and lcl_NC_006958_1_prot_WP_011014213_1_1187)

11. FMNH2-dependent monooxygenase (butanesulfonate), EC 1.14.14.5
   Reduced FMN + O2 + Butanesulfonate -> FMN + Butanal + Sulfite + H2O + H+  (cytosol)
   Genes: lcl_NC_006958_1_prot_WP_011014210_1_1184

12. CYSTGL_1
   H2O + L Cystathionine -> Ammonium + L-Cysteine + 2-Oxobutanoate  (cytosol)
   Genes: lcl_NC_006958_1_prot_WP_011015376_1_2659

13. CDP-diacylglycerol synthetase (n-C12:0), EC 2.7.7.41
   1,2-didodecanoyl-sn-glycerol 3-phosphate + H+ + CTP -> CDP-1,2-didodecanoylglycerol + Diphosphate  (cytosol)
   Genes: lcl_NC_006958_1_prot_WP_011014801_1_1881

14. CDP-diacylglycerol synthetase (n-C14:0), EC 2.7.7.41
   H+ + CTP + 1,2-ditetradecanoyl-sn-glycerol 3-phosphate -> CDP-1,2-ditetradecanoylglycerol + Diphosphate  (cytosol)
   Genes: lcl_NC_006958_1_prot_WP_011014801_1_1881

15. CDP-diacylglycerol synthetase (n-C16:0), EC 2.7.7.41
   1,2-dihexadecanoyl-sn-glycerol 3-phosphate + H+ + CTP -> Diphosphate + CDP-1,2-dihexadecanoylglycerol  (cytosol)
   Genes: lcl_NC_006958_1_prot_WP_003857552_1_1919 or lcl_NC_006958_1_prot_WP_011014801_1_1881

16. CDP-diacylglycerol synthetase (n-C16:1), EC 2.7.7.41
   CTP + 1,2-dihexadec-9-enoyl-sn-glycerol 3-phosphate + H+ -> CDP-1,2-dihexadec-9-enoylglycerol + Diphosphate  (cytosol)
   Genes: lcl_NC_006958_1_prot_WP_011014801_1_1881

17. CDP-diacylglycerol synthetase (n-C18:0), EC 2.7.7.41
   1,2-dioctadecanoyl-sn-glycerol 3-phosphate + H+ + CTP -> CDP-1,2-dioctadecanoylglycerol + Diphosphate  (cytosol)
   Genes: lcl_NC_006958_1_prot_WP_011014801_1_1881

18. CDP-diacylglycerol synthetase (n-C18:1), EC 2.7.7.41
   1,2-dioctadec-11-enoyl-sn-glycerol 3-phosphate + H+ + CTP -> CDP-1,2-dioctadec-11-enoylglycerol + Diphosphate  (cytosol)
   Genes: lcl_NC_006958_1_prot_WP_011014801_1_1881

19. Ethanesulfonate transport via ABC system
   ATP [cytosol] + H2O [cytosol] + Ethanesulfonate [extracellular space] -> Ethanesulfonate [cytosol] + Phosphate [cytosol] + H+ [cytosol] + ADP [cytosol]
   Genes: lcl_NC_006958_1_prot_WP_011014211_1_1185 and lcl_NC_006958_1_prot_WP_011015133_1_2331

20. FMN dependent monooxygenase  ethanesulfonate
   Ethanesulfonate + Flavin mononucleotide reduced + O2 -> Acetaldehyde + H2O + H+ + FMN + Sulfite  (cytosol)
   Genes: lcl_NC_006958_1_prot_WP_011014210_1_1184

21. Ethanesulfonate transport via ABC system (periplasm)
   Ethanesulfonate [periplasm] + H2O [cytosol] + ATP [cytosol] -> Ethanesulfonate [cytosol] + H+ [cytosol] + ADP [cytosol] + Phosphate [cytosol]
   Genes: lcl_NC_006958_1_prot_WP_011014213_1_1187 or (lcl_NC_006958_1_prot_WP_011014211_1_1185 and lcl_NC_006958_1_prot_WP_011014212_1_1186) or (lcl_NC_006958_1_prot_WP_011014211_1_1185 and lcl_NC_006958_1_prot_WP_011014213_1_1187) or (lcl_NC_006958_1_prot_WP_011014212_1_1186 and lcl_NC_006958_1_prot_WP_011014213_1_1187) or (lcl_NC_006958_1_prot_WP_011014211_1_1185 and lcl_NC_006958_1_prot_WP_011014212_1_1186 and lcl_NC_006958_1_prot_WP_011014213_1_1187)

22. FMNH2-dependent monooxygenase (ethanesulfonate)
   O2 + Reduced FMN + Ethanesulfonate -> Acetaldehyde + H2O + H+ + FMN + Sulfite  (cytosol)
   Genes: lcl_NC_006958_1_prot_WP_011014210_1_1184

23. Hexanesulfonate transport via ABC system
   ATP [cytosol] + Hexanesulfonate [extracellular space] + H2O [cytosol] -> Hexanesulfonate [cytosol] + H+ [cytosol] + ADP [cytosol] + Phosphate [cytosol]
   Genes: lcl_NC_006958_1_prot_WP_011014211_1_1185 and lcl_NC_006958_1_prot_WP_011015133_1_2331

24. FMN dependent monooxygenase  hexanesulfonate
   Hexanesulfonate + Flavin mononucleotide reduced + O2 -> H2O + H+ + FMN + Hexanal + Sulfite  (cytosol)
   Genes: lcl_NC_006958_1_prot_WP_011014210_1_1184

25. Homoserine O trans acetylase, EC 2.3.1.31
   L-Homoserine + Acetyl-CoA <-> O Acetyl L homoserine + CoA  (cytosol)
   Genes: lcl_NC_006958_1_prot_WP_003862382_1_815 or lcl_NC_006958_1_prot_WP_011013793_1_630

26. Isethionate transport via ABC system (periplasm)
   ATP [cytosol] + Isethionic acid [periplasm] + H2O [cytosol] -> H+ [cytosol] + ADP [cytosol] + Isethionic acid [cytosol] + Phosphate [cytosol]
   Genes: lcl_NC_006958_1_prot_WP_011014213_1_1187 or (lcl_NC_006958_1_prot_WP_011014211_1_1185 and lcl_NC_006958_1_prot_WP_011014212_1_1186) or (lcl_NC_006958_1_prot_WP_011014211_1_1185 and lcl_NC_006958_1_prot_WP_011014213_1_1187) or (lcl_NC_006958_1_prot_WP_011014212_1_1186 and lcl_NC_006958_1_prot_WP_011014213_1_1187) or (lcl_NC_006958_1_prot_WP_011014211_1_1185 and lcl_NC_006958_1_prot_WP_011014212_1_1186 and lcl_NC_006958_1_prot_WP_011014213_1_1187)

27. FMNH2-dependent monooxygenase, EC 1.14.14.5
   O2 + Isethionic acid + Reduced FMN -> H2O + H+ + Sulfite + FMN + Glycolaldehyde  (cytosol)
   Genes: lcl_NC_006958_1_prot_WP_011014210_1_1184

28. Isethionate transport via ABC system
   Isethionate [extracellular space] + H2O [cytosol] + ATP [cytosol] -> Isethionate [cytosol] + ADP [cytosol] + H+ [cytosol] + Phosphate [cytosol]
   Genes: lcl_NC_006958_1_prot_WP_011014211_1_1185 and lcl_NC_006958_1_prot_WP_011015133_1_2331

29. FMN dependent monooxygenase  isethionate
   Isethionate + Flavin mononucleotide reduced + O2 -> Glycolaldehyde + H2O + H+ + FMN + Sulfite  (cytosol)
   Genes: lcl_NC_006958_1_prot_WP_011014210_1_1184

30. Methanesulfonate transport via ABC system
   ATP [cytosol] + H2O [cytosol] + Methanesulfonate [extracellular space] -> H+ [cytosol] + ADP [cytosol] + Methanesulfonate [cytosol] + Phosphate [cytosol]
   Genes: lcl_NC_006958_1_prot_WP_011014211_1_1185 and lcl_NC_006958_1_prot_WP_011015133_1_2331

31. FmnRD dependent monooxygenase  methanesulfonate
   O2 + Methanesulfonate + Flavin mononucleotide reduced -> Sulfite + H2O + FMN + H+ + Formaldehyde  (cytosol)
   Genes: lcl_NC_006958_1_prot_WP_011014210_1_1184

32. FMNH2-dependent monooxygenase (methanesulfonate), EC 1.14.14.34, 1.14.14.5
   Methanesulfonate + Reduced FMN + O2 -> Formaldehyde + H2O + H+ + FMN + Sulfite  (cytosol)
   Genes: lcl_NC_006958_1_prot_WP_011014210_1_1184

33. Nitrite Reductase (NADH), EC 1.7.1.15, 1.7.1.4
   3 NADH + Nitrite + 5 H+ -> Ammonium + 2 H2O + 3 NAD+  (cytosol)
   Genes: lcl_NC_006958_1_prot_WP_011015405_1_2689

34. Nitrite reductase (NADH)
   3 NADH + Nitrite + 4 H+ -> H2O + 3 NAD+ + Ammonium hydroxide  (cytosol)
   Genes: lcl_NC_006958_1_prot_WP_011015405_1_2689

35. Nitrite reductase (NADPH), EC 1.7.1.4
   4 H+ + Nitrite + 3 NADPH -> 3 NADP+ + H2O + Ammonium hydroxide  (cytosol)
   Genes: lcl_NC_006958_1_prot_WP_011015405_1_2689

36. Sulfate adenylyltransferase, EC 2.7.7.4
   Sulfate + ATP + H+ -> Diphosphate + Adenosine 5'-phosphosulfate  (cytosol)
   Genes: lcl_NC_006958_1_prot_WP_003862775_1_2685 or (lcl_NC_006958_1_prot_WP_003862775_1_2685 and lcl_NC_006958_1_prot_WP_011015403_1_2686)

37. Adenylyl-sulfate kinase, EC 2.7.1.25
   ATP + Adenosine 5'-phosphosulfate -> H+ + 3'-Phosphoadenylyl sulfate + ADP  (cytosol)
   Genes: lcl_NC_006958_1_prot_WP_011013584_1_339 or (lcl_NC_006958_1_prot_WP_003862775_1_2685 and lcl_NC_006958_1_prot_WP_011015403_1_2686)

38. Phosphoadenylyl-sulfate reductase (thioredoxin), EC 1.8.4.8
   3'-Phosphoadenylyl sulfate + Reduced thioredoxin -> Adenosine 3',5'-bisphosphate + Oxidized thioredoxin + 2 H+ + Sulfite  (cytosol)
   Genes: lcl_NC_006958_1_prot_WP_003853541_1_2687 or lcl_NC_006958_1_prot_WP_003861174_1_2844

39. 3',5'-bisphosphate nucleotidase, EC 3.1.3.7, 3.1.3.97
   Adenosine 3',5'-bisphosphate + H2O -> AMP + Phosphate  (cytosol)
   Genes: lcl_NC_006958_1_prot_WP_003862394_1_821

40. Sulfate adenyltransferase, EC 2.7.7.4
   ATP + Sulfate + GTP + H2O -> Phosphate + GDP + Diphosphate + Adenosine 5'-phosphosulfate  (cytosol)
   Genes: lcl_NC_006958_1_prot_WP_003862775_1_2685 or lcl_NC_006958_1_prot_WP_011013696_1_484 or lcl_NC_006958_1_prot_WP_011013982_1_902 or (lcl_NC_006958_1_prot_WP_003862775_1_2685 and lcl_NC_006958_1_prot_WP_011015403_1_2686)

41. Serine O-acetyltransferase, EC 2.3.1.30
   L-Serine + Acetyl-CoA <-> O-Acetyl-L-serine + CoA  (cytosol)
   Genes: lcl_NC_006958_1_prot_WP_006286028_1_2442

42. O-acetyl-L-serine sulfhydrylase, EC 2.5.1.47
   O-Acetyl-L-serine + Thiosulfate -> S-Sulfo-L-cysteine + Acetate  (cytosol)
   Genes: lcl_NC_006958_1_prot_WP_011265967_1_2441

43. O succinylhomoserine lyase  elimination   reversible, EC 4.2.99.9, 2.5.1.48, 4.3.1.-
   O-Succinyl-L-homoserine + H2O -> Ammonium + 2-Oxobutanoate + H+ + Succinate  (cytosol)
   Genes: lcl_NC_006958_1_prot_WP_011015127_1_2323 or lcl_NC_006958_1_prot_WP_011015376_1_2659

44. Sulfoacetate transport via ABC system
   ATP [cytosol] + H2O [cytosol] + Sulfoacetate [extracellular space] -> Phosphate [cytosol] + Sulfoacetate [cytosol] + H+ [cytosol] + ADP [cytosol]
   Genes: lcl_NC_006958_1_prot_WP_011014211_1_1185 and lcl_NC_006958_1_prot_WP_011015133_1_2331

45. FMN dependent monooxygenase  sulfoacetate
   Sulfoacetate + Flavin mononucleotide reduced + O2 -> Glyoxylate + H2O + H+ + FMN + Sulfite  (cytosol)
   Genes: lcl_NC_006958_1_prot_WP_011014210_1_1184

46. Sulfoacetate transport via ABC system (periplasm)
   ATP [cytosol] + H2O [cytosol] + Sulfoacetate [periplasm] -> H+ [cytosol] + ADP [cytosol] + Sulfoacetate [cytosol] + Phosphate [cytosol]
   Genes: lcl_NC_006958_1_prot_WP_011014213_1_1187 or (lcl_NC_006958_1_prot_WP_011014211_1_1185 and lcl_NC_006958_1_prot_WP_011014212_1_1186) or (lcl_NC_006958_1_prot_WP_011014211_1_1185 and lcl_NC_006958_1_prot_WP_011014213_1_1187) or (lcl_NC_006958_1_prot_WP_011014212_1_1186 and lcl_NC_006958_1_prot_WP_011014213_1_1187) or (lcl_NC_006958_1_prot_WP_011014211_1_1185 and lcl_NC_006958_1_prot_WP_011014212_1_1186 and lcl_NC_006958_1_prot_WP_011014213_1_1187)

47. FMNH2-dependent monooxygenase (sulfoacetate)
   Reduced FMN + O2 + Sulfoacetate -> Glyoxylate + FMN + H2O + H+ + Sulfite  (cytosol)
   Genes: lcl_NC_006958_1_prot_WP_011014210_1_1184

48. Taurine transport via ABC system, EC 3.6.3.36
   ATP [cytosol] + H2O [cytosol] + Taurine [extracellular space] -> ADP [cytosol] + H+ [cytosol] + Taurine [cytosol] + Phosphate [cytosol]
   Genes: lcl_NC_006958_1_prot_WP_011014211_1_1185 and lcl_NC_006958_1_prot_WP_011015133_1_2331

49. FMN dependent monooxygenase  taurine
   O2 + Flavin mononucleotide reduced + Taurine -> Aminoacetaldehyde + H2O + H+ + Sulfite + FMN  (cytosol)
   Genes: lcl_NC_006958_1_prot_WP_011014210_1_1184

50. FMNH2 dependent monooxygenase
   O2 + Taurine + Reduced FMN -> Sulfite + Aminoacetaldehyde + H+ + FMN + H2O  (cytosol)
   Genes: lcl_NC_006958_1_prot_WP_011014210_1_1184

Genes: lcl_NC_006958_1_prot_WP_011013584_1_339, lcl_NC_006958_1_prot_WP_003862775_1_2685, lcl_NC_006958_1_prot_WP_011015403_1_2686, lcl_NC_006958_1_prot_WP_011265967_1_2441, lcl_NC_006958_1_prot_WP_003862394_1_821, lcl_NC_006958_1_prot_WP_011014211_1_1185, lcl_NC_006958_1_prot_WP_011015133_1_2331, lcl_NC_006958_1_prot_WP_011014213_1_1187, lcl_NC_006958_1_prot_WP_011014212_1_1186, lcl_NC_006958_1_prot_WP_011015376_1_2659, lcl_NC_006958_1_prot_WP_011014801_1_1881, lcl_NC_006958_1_prot_WP_003857552_1_1919, lcl_NC_006958_1_prot_WP_011014210_1_1184, lcl_NC_006958_1_prot_WP_003862382_1_815, lcl_NC_006958_1_prot_WP_011013793_1_630, lcl_NC_006958_1_prot_WP_011015405_1_2689, lcl_NC_006958_1_prot_WP_003853541_1_2687, lcl_NC_006958_1_prot_WP_003861174_1_2844, lcl_NC_006958_1_prot_WP_011013696_1_484, lcl_NC_006958_1_prot_WP_011013982_1_902, lcl_NC_006958_1_prot_WP_006286028_1_2442, lcl_NC_006958_1_prot_WP_011015127_1_2323

Subsystem: G cgb00920